Relations of Homo sapiens TPI1 in PhosphoSitePlus, through Pathway Commons

TPI1 has its phosphorylation controlled by PRKACA [PMID 34936872]; SIK1 [PMID 16807684, 17924679, 18187866, 18212344, 18452278, 18510355 and 60 more].